Pathway figure: Does Activation of the Blood Coagulation Cascade Play a Role in Malaria Pathogenesis?
Paper: Does Activation of the Blood Coagulation Cascade Play a Role in Malaria Pathogenesis?. Ivo M. B. Francischetti. Trends Parasitol. ;24(6):258-263. PMC2882796, F1
Automatic matches of the figure's words to Homo sapiens gene names (unchecked): GPI, TF, IL1B, VCAM1, ICAM1

Caption: Initiation: Normal, quiescent endothelium does not express functional TF. According to this model, sequestration and sequestration-associated events is associated with EC activation and TF expression in the microvessels of the brain and in other vascular beds. Cytokines, fibrin, hypoxia, apoptosis, proinflammatory molecules released by pRBC (e.g. GPI, hemozoin, oxidized heme) or platelets, and monocytes might also contribute to TF expression (not shown) at sequestration sites and/or paracrinally. Mechanistically, TF initiates the coagulation cascade through binding to coagulation FVIIa and the substrates FIX and FX (extrinsic Xase) in the presence of Ca2+. In this ternary initiation complex, FIXa and FXa are generated.Amplification: FXa, FVa, and prothrombin assemble in the pRBC surface and/or activated platelets in the presence of Ca2+, with formation of the prothrombinase complex leading to explosive thrombin formation and amplification of the coagulation cascade. Thrombin thus formed promotes fibrin deposition and induces platelet aggregation. Thrombin also activates FXI to FXIa, which activates FIX to FIXa. Factors IXa, FVIIIa, and FX assemble in the membrane of activated platelets and/or pRBC with formation of the intrinsic Xnase complex required for production of additional FXa owing to feedback inhibition of the FVIIa/TF complex by TFPI (not shown). Therefore, the Tissue Factor Model (TFM) for human malaria pathogenesis proposes that both initiation of blood coagulation by TF expression and amplification phase supported by pRBC and/or activated platelets—particularly at sequestration sites—are critical steps for pathogenesis of the disease.Coagulation–Inflammation: Activated coagulation factors FVIIa/TF, FXa, and thrombin activate PAR in different cell types including mononuclear cells and EC at sequestration sites or paracrinally. PAR activation is accompanied by upregulation of molecules (e.g., ICAM-1, VCAM-1, E-selectin, COX-2, NO synthase) and production of proinflammatory cytokines (e.g., TNF-α, IL-1β, IL-6) that have reportedly been found in CM. Cytokines bind to specific receptors and, together with coagulation factors (and vice versa), perpetuate the inflammatory response, which promotes increased interaction of activated monocytes, elastase- and ROS-producing neutrophils, activated platelets, and/or GPI-containing pRBC with activated EC. The result is a convergence of signals leading to exacerbated TF expression that sustains the coagulation-inflammation cycle in different vascular beds. The cycle is potentially modulated by physiological inhibitors such as NO, prostacyclin, and anticoagulants tissue factor pathway inhibitor, thrombomodulin/protein C pathway, and antithrombin (not shown). As a result of pro- and anti-inflammatory events, a potentially systemic inflammation ensues, leading to metabolic stress, apoptosis, and production of TF-containing microparticles. In extreme cases, organ dysfunction and coma occur.
